rhto: Valine, leucine and isoleucine biosynthesis
Organism: Rhodotorula toruloides
22 reactions and 12 genes.

1. 2-oxo-4-methyl-3-carboxypentanoate decarboxylation, EC 2.6.1.42
   (2S)-2-isopropyl-3-oxosuccinate + H+ → 4-methyl-2-oxopentanoate + CO2  (mitochondrion)
   Genes: RHTO_05760 or RHTO_08045
   Note: Included by getModelFromHomology

2. leucine transaminase, EC 2.6.1.42
   2-oxoglutarate + L-leucine ⇌ 4-methyl-2-oxopentanoate + L-glutamate  (mitochondrion)
   Genes: RHTO_05760 or RHTO_08045
   Note: Included by getModelFromHomology

3. isoleucine transaminase, EC 2.6.1.42
   2-oxoglutarate + L-isoleucine ⇌ (S)-3-methyl-2-oxopentanoate + L-glutamate  (mitochondrion)
   Genes: RHTO_05760 or RHTO_08045
   Note: Included by getModelFromHomology

4. valine transaminase, mitochondiral, EC 2.6.1.42
   2-oxoglutarate + L-valine ⇌ 3-methyl-2-oxobutanoate + L-glutamate  (mitochondrion)
   Genes: RHTO_05760 or RHTO_08045
   Note: Included by getModelFromHomology

5. 2-isopropylmalate synthase, EC 2.3.3.13
   3-methyl-2-oxobutanoate + acetyl-CoA + H2O → 2-isopropylmalate + CoA + H+  (mitochondrion)
   Genes: RHTO_03109
   Note: Included by getModelFromHomology

6. 3-isopropylmalate dehydratase, EC 4.2.1.33
   (2R,3S)-3-isopropylmalate ⇌ 2-isopropylmaleic acid + H2O  (cytoplasm)
   Genes: RHTO_07040
   Note: Included by getModelFromHomology

7. 2-isopropylmalate hydratase, EC 4.2.1.33
   2-isopropylmaleic acid + H2O ⇌ 2-isopropylmalate  (cytoplasm)
   Genes: RHTO_07040
   Note: Included by getModelFromHomology

8. 3-isopropylmalate dehydrogenase, EC 1.1.1.85
   (2R,3S)-3-isopropylmalate + NAD → (2S)-2-isopropyl-3-oxosuccinate + H+ + NADH  (cytoplasm)
   Genes: RHTO_07196
   Note: Included by getModelFromHomology

9. 2-oxo-4-methyl-3-carboxypentanoate decarboxylation, EC 2.6.1.42
   (2S)-2-isopropyl-3-oxosuccinate + H+ → 4-methyl-2-oxopentanoate + CO2  (cytoplasm)
   Genes: RHTO_05760 or RHTO_08045
   Note: Included by getModelFromHomology

10. leucine transaminase, EC 2.6.1.42
   2-oxoglutarate + L-leucine ⇌ 4-methyl-2-oxopentanoate + L-glutamate  (cytoplasm)
   Genes: RHTO_05760 or RHTO_08045
   Note: Included by getModelFromHomology

11. isoleucine transaminase, EC 2.6.1.42
   2-oxoglutarate + L-isoleucine ⇌ (S)-3-methyl-2-oxopentanoate + L-glutamate  (cytoplasm)
   Genes: RHTO_05760 or RHTO_08045
   Note: Included by getModelFromHomology

12. valine transaminase, EC 2.6.1.42
   2-oxoglutarate + L-valine ⇌ 3-methyl-2-oxobutanoate + L-glutamate  (cytoplasm)
   Genes: RHTO_05760 or RHTO_08045
   Note: Included by getModelFromHomology

13. 2-isopropylmalate synthase, EC 2.3.3.13
   3-methyl-2-oxobutanoate + acetyl-CoA + H2O → 2-isopropylmalate + CoA + H+  (cytoplasm)
   Genes: RHTO_03109
   Note: Included by getModelFromHomology

14. acetolactate synthase, EC 2.2.1.6
   H+ + 2 pyruvate → 2-acetyllactic acid + CO2  (mitochondrion)
   Genes: (RHTO_03988 and RHTO_03298) or RHTO_03298
   Note: Included by getModelFromHomology

15. acetohydroxy acid isomeroreductase, EC 1.1.1.86
   2-acetyllactic acid + H+ + NADPH → (R)-2,3-dihydroxy-3-methylbutanoate + NADP(+)  (mitochondrion)
   Genes: RHTO_04566
   Note: Included by getModelFromHomology

16. dihydroxy-acid dehydratase (2,3-dihydroxy-3-methylbutanoate), EC 4.2.1.9
   (R)-2,3-dihydroxy-3-methylbutanoate → 3-methyl-2-oxobutanoate + H2O  (mitochondrion)
   Genes: RHTO_06694 or RHTO_08062
   Note: Included by getModelFromHomology

17. L-serine deaminase, EC 4.3.1.17, 4.3.1.19
   L-serine → ammonium + pyruvate  (cytoplasm)
   Genes: RHTO_04169
   Note: Included by getModelFromHomology

18. L-threonine deaminase, EC 4.3.1.17, 4.3.1.19
   L-threonine → 2-oxobutanoate + ammonium  (cytoplasm)
   Genes: RHTO_04169
   Note: Included by getModelFromHomology

19. L-threonine deaminase, EC 4.3.1.19
   L-threonine → 2-oxobutanoate + ammonium  (mitochondrion)
   Genes: RHTO_06004
   Note: Included by getModelFromHomology

20. 2-aceto-2-hydroxybutanoate synthase, EC 2.2.1.6
   2-oxobutanoate + H+ + pyruvate → (S)-2-acetyl-2-hydroxybutanoate + CO2  (mitochondrion)
   Genes: (RHTO_03988 and RHTO_03298) or RHTO_03298
   Note: Included by getModelFromHomology

21. ketol-acid reductoisomerase (2-aceto-2-hydroxybutanoate), EC 1.1.1.86
   (S)-2-acetyl-2-hydroxybutanoate + H+ + NADPH → (2R,3R)-2,3-dihydroxy-3-methylpentanoate + NADP(+)  (mitochondrion)
   Genes: RHTO_04566
   Note: Included by getModelFromHomology

22. dihydroxy-acid dehydratase (2,3-dihydroxy-3-methylpentanoate), EC 4.2.1.9
   (2R,3R)-2,3-dihydroxy-3-methylpentanoate → (S)-3-methyl-2-oxopentanoate + H2O  (mitochondrion)
   Genes: RHTO_06694 or RHTO_08062
   Note: Included by getModelFromHomology

Genes: RHTO_03988, RHTO_03298, RHTO_07040, RHTO_03109, RHTO_05760, RHTO_08045, RHTO_07196, RHTO_04566, RHTO_06694, RHTO_08062, RHTO_04169, RHTO_06004